Reaction: 1,2-Diacyl-sn-glycerol(16:1(9Z)/20:5(5Z,8Z,11Z,14Z,17Z)) + Phosphatidylcholine(18:0/22:6(4Z,7Z,10Z,13Z,16Z,19Z)) = 1-18:0-2-lysophosphatidylcholine + Triacylglycerol (16:1(9Z)/20:5(5Z,8Z,11Z,14Z,17Z)/22:6(4Z,7Z,10Z,13Z,16Z,19Z))
Not balanced or not checked.
Compounds:
- 1,2-Diacyl-sn-glycerol(16:1(9Z)/20:5(5Z,8Z,11Z,14Z,17Z)) (MNXM1091529; biggM:12dgr1619Z205n3)
- Phosphatidylcholine(18:0/22:6(4Z,7Z,10Z,13Z,16Z,19Z)) (MNXM1093761; biggM:pc180226n3)
- 1-18:0-2-lysophosphatidylcholine (MNXM1091651; biggM:1agpc180)
- Triacylglycerol (16:1(9Z)/20:5(5Z,8Z,11Z,14Z,17Z)/22:6(4Z,7Z,10Z,13Z,16Z,19Z)) (MNXM1094211; biggM:tag1619Z205n3226n3)

The same reaction in each source database:
- BiGG: 1-18:0-2-lysophosphatidylcholine + Triacylglycerol (16:1(9Z)/20:5(5Z,8Z,11Z,14Z,17Z)/22:6(4Z,7Z,10Z,13Z,16Z,19Z)) = 1,2-Diacyl-sn-glycerol(16:1(9Z)/20:5(5Z,8Z,11Z,14Z,17Z)) + Phosphatidylcholine(18:0/22:6(4Z,7Z,10Z,13Z,16Z,19Z))

Names: Phospholipid: diacylglycerol acyltransferase (16:1(9Z)/20:5(5Z,8Z,11Z,14Z,17Z)/22:6(4Z,7Z,10Z,13Z,16Z,19Z))

Source identifiers: BiGG PLDAGAT_HDE_EPA_DHA_PC_4_c
MetaNetX MNXR161247
